cobalamin biosynthetic protein CobD cobalamin biosynthetic protein CbiB (cobD, PA1275); also called cbiB

Organism: Pseudomonas aeruginosa PAO1
Location: Cytoplasmic Membrane
General function: cobalamin biosynthetic process